Organism: Schizosaccharomyces pombe
Source: Gene Ontology annotations (PomBase)

Targets (2):
- rec8 (SPBC29A10.14), meiotic cohesin complex kleisin subunit Rec8: target of protein serine/threonine phosphatase activity, experiment, during or as part of meiotic anaphase I, meiotic centromeric cohesion protection in anaphase I, PMID 16541024; target of protein serine/threonine phosphatase activity, experiment, during or as part of meiotic centromeric cohesion protection in anaphase I, PMID 20383139; target of protein serine/threonine phosphatase activity, experiment, during or as part of meiotic anaphase I, meiotic centromeric cohesion protection in anaphase I, PMID 33888556
- taf12 (SPAC15A10.02), SAGA complex/transcription factor TFIID complex subunit A Taf12: target of protein serine/threonine phosphatase activity, mutant phenotype, during or as part of negative regulation of transcription by RNA polymerase II, negative regulation of conjugation with cellular fusion, PMID 29079657

Protein: ppa2
Regulator gene: SPBC16H5.07c, serine/threonine protein phosphatase PP2A catalytic subunit Ppa2
